MNXR198870: Allantoin transport in via proton symport

Reaction: PMF (MNXM01) [side 1] + allantoin (MNXM738834) [side 1] = PMF (MNXM01) [side 2] + allantoin (MNXM738834) [side 2]
Mass and charge balanced. Transport between compartments.
Compounds:
- PMF (MNXM01; mnx:PMF), H, charge 1, SMILES [H+]
- allantoin (MNXM738834; chebi:15676), C4H6N4O3, charge 0, SMILES NC(=O)NC1NC(=O)NC1=O

The same reaction in each source database:
- BiGG ALLTNt2r (Allantoin transport in via proton symport): Allantoin [cytosol] + H+ [cytosol] = Allantoin [extracellular] + H+ [extracellular]
- BiGG ALLTNt2rpp (Allantoin transport in via proton symport (periplasm)): Allantoin [cytosol] + H+ [cytosol] = Allantoin [periplasm] + H+ [periplasm]
- BiGG ALLTNtm (Allantoin permease, mitochondrial): 2 H+ [mitochondrion] + Allantoin [mitochondrion] = Allantoin [cytosol] + H+ [cytosol]
- MetaCyc TRANS-RXN0-557: allantoin [outside] + H+ [outside] => allantoin [inside] + H+ [inside]
- ModelSEED rxn05682 (allantoin transport in via proton symport; ALLTNt2r; Allantoin permease): H+ [outside] + Allantoin [outside] = H+ [inside] + Allantoin [inside]
- ModelSEED rxn08116 (allantoin transport in via proton symport (periplasm); ALLTNt2rpp; Allantoin permease; allantoin transport in via proton symport): H+ [outside] + Allantoin [outside] = H+ [inside] + Allantoin [inside]
- ModelSEED rxn34487 (Allantoin permease, mitochondrial; Allantoin permease; R_ALLTNtm; allantoin transport in via proton symport): H+ [inside] + Allantoin [inside] = H+ [outside] + Allantoin [outside]
- VMH ALLTNt2r: h [extracellular] + Allantoin [extracellular] => h [cytosol] + Allantoin [cytosol]
- VMH ALLTNt2rpp: h [periplasm] + Allantoin [periplasm] => h [cytosol] + Allantoin [cytosol]
